ZNF416 (Homo sapiens): relations recorded in Comparative Toxicogenomics Database
Gene-to-gene relations here were derived automatically, often by joining two papers through a shared chemical. They need not mean that one gene acts on the other.

ZNF416 has its expression controlled by NOG [PMID 27188386].
ZNF416 is affected by N(alpha)-methyl-L-tryptophan [PMID 31054353]; atrazine [PMID 22378314]; avobenzone [PMID 31016361]; benzene [PMID 19162166]; benzo[a]pyrene [PMID 27901495]; dorsomorphin [PMID 27188386]; iron dichloride [PMID 35984750]; methyl methanesulfonate [PMID 23649840]; methylmercury chloride [PMID 28001369]; phenylmercury acetate [PMID 26272509, 27188386]; sunitinib [PMID 31533062]; valproic acid [PMID 26272509, 27188386, 28001369].